SttH, Flavin-dependent halogenase (MITE MITE0000526; uniprot E9P162, genpept ADW94630.1)

Organism: Streptomyces toxytricini (Actinomyces toxytricini)
Cofactors: FAD
Paper claims halogenation of both L- and D-tryptophan but no evidence provided. Associated MIBiG entry BGC0000382 shows no gene for putative halogenase and no pathway-specific flavin reductase identified.

Reaction 1: halogenation. Lysine activates HOCl, which attacks L-tryptophan to form a Wheland intermediate. Aromaticity is restored through deprotonation by a glutamate residue, yielding 6-chloro-tryptophan or 6-bromo-tryptophan.
  N[C@@H](Cc1c[nH]c2ccccc12)C(=O)O => N[C@@H](Cc1c[nH]c2cc(Cl)ccc12)C(=O)O + N[C@@H](Cc1c[nH]c2cc(Br)ccc12)C(=O)O (Halogenation of tryptophan yielding 6-chloro-tryptophan or 6-bromo-tryptophan)
  reaction SMARTS: [#7:1]-[#6:2](-[#6:3]-[c:4]1[c:5][nH1:6][c:7]2[c:8][c:9][c:10][c:11][c:12]12)-[#6:13](-[#8:14])=[O:15]>>[#7:1]-[#6:2](-[#6:3]-[c:4]1[c:5][nH1:6][c:7]2[c:8][c:9](-[#17,#35:10])[c:11][c:12][c:13]12)-[#6:14](-[#8:15])=[O]
  Rhea 55900
  evidence: Heterologous expression, In vitro assay; doi:10.1007/s10529-011-0595-7
Reaction 2: halogenation. Single chlorination of kynurenine
  Nc1ccccc1C(=O)C[C@H](N)C(=O)O => Nc1ccc(Cl)cc1C(=O)C[C@H](N)C(=O)O (Chlorination of kynurenine to C5-chloro-kynurenine)
  reaction SMARTS: [#6:1]1:[#6:6]:[#6:5](-[#6:7](-[#6:9]-[#6@:10](/[#7:14])-[#6:11](-[#8:13])=[#8:12])=[#8:8]):[#6:4](-[#7:15]):[#6:3]:[#6:2]:1>>[#6:1]1(-[Cl]):[#6:6]:[#6:5](-[#6:7](-[#6:9]-[#6@:10](/[#7:14])-[#6:11](-[#8:13])=[#8:12])=[#8:8]):[#6:4](-[#7:15]):[#6:3]:[#6:2]:1
  evidence: Heterologous expression, In vitro assay; doi:10.1002/cbic.201600051
Reaction 3: halogenation. Single chlorination of anthranilamide
  NC(=O)c1ccccc1N => NC(=O)c1cc(Cl)ccc1N (Chlorination of anthranilamide to C5-chloro-anthranilamide)
  reaction SMARTS: [#6:1]1:[#6:6]:[#6:5](-[#6:7](-[#7:9])=[#8:8]):[#6:4](-[#7:10]):[#6:3]:[#6:2]:1>>[#6:1]1(-[Cl]):[#6:6]:[#6:5](-[#6:7](-[#7:9])=[#8:8]):[#6:4](-[#7:10]):[#6:3]:[#6:2]:1
  evidence: Heterologous expression, In vitro assay; doi:10.1002/cbic.201600051
Reaction 4: halogenation. Single chlorination of anthranilic acid
  Nc1ccccc1C(=O)O => Nc1ccc(Cl)cc1C(=O)O (Chlorination of anthranilic acid to C5-chloro-anthranilic acid)
  reaction SMARTS: [#6:1]1:[#6:6]:[#6:5](-[#6:7](-[#8:9])=[#8:8]):[#6:4](-[#7:10]):[#6:3]:[#6:2]:1>>[#6:1]1(-[Cl]):[#6:6]:[#6:5](-[#6:7](-[#8:9])=[#8:8]):[#6:4](-[#7:10]):[#6:3]:[#6:2]:1
  evidence: Heterologous expression, In vitro assay; doi:10.1002/cbic.201600051
Reaction 5: halogenation. Single chlorination of  N-phenylanthranilic acid
  O=C(O)c1ccccc1Nc1ccccc1 => O=C(O)c1ccccc1Nc1ccc(Cl)cc1 (Chlorination of N-phenylanthranilic acid to N-phenylanthranilic acid)
  reaction SMARTS: [#6:1]1:[#6:6]:[#6:5]:[#6:4](-[#7:7]-[#6:8]2:[#6:13](-[#6:14](-[#8:16])=[#8:15]):[#6:12]:[#6:11]:[#6:10]:[#6:9]:2):[#6:3]:[#6:2]:1>>[#6:1]1(-[Cl]):[#6:2]:[#6:3]:[#6:4](-[#7:7]-[#6:8]2:[#6:13](-[#6:14](-[#8:16])=[#8:15]):[#6:12]:[#6:11]:[#6:10]:[#6:9]:2):[#6:5]:[#6:6]:1
  evidence: Heterologous expression, In vitro assay; doi:10.1002/cbic.201600051

References: doi:10.1007/s10529-011-0595-7, doi:10.1002/cbic.201600051